Organism: Pseudomonas aeruginosa PAO1
Location: Unknown
General function: sulfur compound metabolic process, transport

Gene Ontology:
Component: membrane
Process: sulfur compound metabolic process; transport

Protein: conserved hypothetical protein (PA3449)